Type: protein
Organism: Homo sapiens

Targets:
- [this protein] up-regulates Fatty_acid_oxidation (phenotype) (indirect). PMID 18836859
- [this protein] up-regulates the activity of LPL (indirect). PMID 16511610
- [this protein] increases the expression of ACSL1 by transcriptional regulation (indirect). PMID 17150915
- [this protein] increases the expression of AQP3 by transcriptional regulation (indirect). PMID 17150915
- [this protein] increases the expression of ARNTL by transcriptional regulation. PMID 16556735
- [this protein] increases the expression of CPT1A by transcriptional regulation (indirect). PMID 17150915
- [this protein] increases the expression of PLIN2 by transcriptional regulation (indirect). PMID 17150915
- [this protein] increases the expression of SLC25A20 by transcriptional regulation (indirect). PMID 19577614

Regulator: PPARA
Identifier: Q07869
Protein name: Peroxisome proliferator-activated receptor alpha